A mathematical model


Rules and equations
- d(Vm_membrane)/dt = (-i_tot) / Cm
- d(Nai)/dt = (-i_net_Na) / (F * Vi)
- d(Ki)/dt = (-i_net_K) / (F * Vi)
- d(Ca_Total_internal_ion_concentrations)/dt = (-(i_net_Ca - i_SR_U - i_RyR - i_SR_L)) / (2 * F * Vi) + dCaidt
- d(ATPi)/dt = ProducingRate_Max * (Adenosine_Total - ATPi) + dATPdt - i_NaK / (F * Vi) + i_SR_U / (4 * F * Vi)
- d(p_RP_Na)/dt = p_AP_Na * k_AP_RP_sodium_current_voltage_dependent_gate + p_RI_Na * k_RI_RP_sodium_current_voltage_dependent_gate - p_RP_Na * (k_RP_RI_sodium_current_voltage_dependent_gate + k_RP_AP_sodium_current_voltage_dependent_gate)
- d(p_AP_Na)/dt = p_RP_Na * k_RP_AP_sodium_current_voltage_dependent_gate + p_AI_Na * k_AI_AP_sodium_current_voltage_dependent_gate - p_AP_Na * (k_AP_RP_sodium_current_voltage_dependent_gate + k_AP_AI_sodium_current_voltage_dependent_gate)
- d(p_AI_Na)/dt = p_RI_Na * k_RI_AI_sodium_current_voltage_dependent_gate + p_AP_Na * k_AP_AI_sodium_current_voltage_dependent_gate - p_AI_Na * (k_AI_RI_sodium_current_voltage_dependent_gate + k_AI_AP_sodium_current_voltage_dependent_gate)
- d(y_sodium_current_ultra_slow_gate)/dt = alpha_y_sodium_current_ultra_slow_gate * (1 - y_sodium_current_ultra_slow_gate) - beta_y_sodium_current_ultra_slow_gate * y_sodium_current_ultra_slow_gate
- d(p_RP_CaL)/dt = p_AP_CaL * k_AP_RP_L_type_Ca_channel_voltage_dependent_gate + p_RI_CaL * k_RI_RP_L_type_Ca_channel_voltage_dependent_gate - p_RP_CaL * (k_RP_RI_L_type_Ca_channel_voltage_dependent_gate + k_RP_AP_L_type_Ca_channel_voltage_dependent_gate)
- d(p_AP_CaL)/dt = p_RP_CaL * k_RP_AP_L_type_Ca_channel_voltage_dependent_gate + p_AI_CaL * k_AI_AP_L_type_Ca_channel_voltage_dependent_gate - p_AP_CaL * (k_AP_RP_L_type_Ca_channel_voltage_dependent_gate + k_AP_AI_L_type_Ca_channel_voltage_dependent_gate)
- d(p_AI_CaL)/dt = p_RI_CaL * k_RI_AI_L_type_Ca_channel_voltage_dependent_gate + p_AP_CaL * k_AP_AI_L_type_Ca_channel_voltage_dependent_gate - p_AI_CaL * (k_AI_RI_L_type_Ca_channel_voltage_dependent_gate + k_AI_AP_L_type_Ca_channel_voltage_dependent_gate)
- d(p_U)/dt = p_C * k_C_U + p_UCa * k_UCa_U - p_U * (k_UUCa_Ca + k_U_C)
- d(p_UCa)/dt = p_U * k_UUCa_Ca + p_CCa * k_CCa_UCa - p_UCa * (k_UCa_CCa + k_UCa_U)
- d(p_C)/dt = p_CCa * k_CCa_C + p_U * k_U_C - p_C * (k_C_U + k_C_CCa * Cacm * p_AP_CaL)
- d(y_L_type_Ca_channel_ultra_slow_gate)/dt = alpha_y_L_type_Ca_channel_ultra_slow_gate * (1 - y_L_type_Ca_channel_ultra_slow_gate) - beta_y_L_type_Ca_channel_ultra_slow_gate * y_L_type_Ca_channel_ultra_slow_gate
- d(y1_T_type_Ca_channel_y1_gate)/dt = alpha_y1_T_type_Ca_channel_y1_gate * (1 - y1_T_type_Ca_channel_y1_gate) - beta_y1_T_type_Ca_channel_y1_gate * y1_T_type_Ca_channel_y1_gate
- d(y2_T_type_Ca_channel_y2_gate)/dt = alpha_y2_T_type_Ca_channel_y2_gate * (1 - y2_T_type_Ca_channel_y2_gate) - beta_y2_T_type_Ca_channel_y2_gate * y2_T_type_Ca_channel_y2_gate
- d(y1_st_channel_y1_gate)/dt = alpha_y1_st_channel_y1_gate * (1 - y1_st_channel_y1_gate) - beta_y1_st_channel_y1_gate * y1_st_channel_y1_gate
- d(y2_st_channel_y2_gate)/dt = alpha_y2_st_channel_y2_gate * (1 - y2_st_channel_y2_gate) - beta_y2_st_channel_y2_gate * y2_st_channel_y2_gate
- d(y3_st_channel_y3_gate)/dt = alpha_y3_st_channel_y3_gate * (1 - y3_st_channel_y3_gate) - beta_y3_st_channel_y3_gate * y3_st_channel_y3_gate
- d(O1)/dt = alpha * C2 + beta * O2 - (alpha + beta) * O1
- d(O2)/dt = alpha * O1 + beta * O3 - (alpha + beta) * O2
- d(C1)/dt = lambda_ha_channel_voltage_dependent_gate * C2 - mu_ha_channel_voltage_dependent_gate * C1
- d(C2)/dt = mu_ha_channel_voltage_dependent_gate * C1 + beta * O1 - (alpha + lambda_ha_channel_voltage_dependent_gate) * C2
- d(y_time_independent_potassium_current_y_gate)/dt = alpha_y_time_independent_potassium_current_y_gate * (1 - y_time_independent_potassium_current_y_gate) - beta_y_time_independent_potassium_current_y_gate * y_time_independent_potassium_current_y_gate
- d(y1_rapid_time_dependent_potassium_current_y1_gate)/dt = alpha_y1_rapid_time_dependent_potassium_current_y1_gate * (1 - y1_rapid_time_dependent_potassium_current_y1_gate) - beta_y1_rapid_time_dependent_potassium_current_y1_gate * y1_rapid_time_dependent_potassium_current_y1_gate
- d(y2_rapid_time_dependent_potassium_current_y2_gate)/dt = alpha_y2_rapid_time_dependent_potassium_current_y2_gate * (1 - y2_rapid_time_dependent_potassium_current_y2_gate) - beta_y2_rapid_time_dependent_potassium_current_y2_gate * y2_rapid_time_dependent_potassium_current_y2_gate
- d(y3_rapid_time_dependent_potassium_current_y3_gate)/dt = alpha_y3_rapid_time_dependent_potassium_current_y3_gate * (1 - y3_rapid_time_dependent_potassium_current_y3_gate) - beta_y3_rapid_time_dependent_potassium_current_y3_gate * y3_rapid_time_dependent_potassium_current_y3_gate
- d(y_ACh_dependent_potassium_current_y_gate)/dt = alpha_y_ACh_dependent_potassium_current_y_gate * (1 - y_ACh_dependent_potassium_current_y_gate) - beta_y_ACh_dependent_potassium_current_y_gate * y_ACh_dependent_potassium_current_y_gate
- d(y_sodium_calcium_exchanger_y_gate)/dt = alpha_y_sodium_calcium_exchanger_y_gate * (1 - y_sodium_calcium_exchanger_y_gate) - beta_y_sodium_calcium_exchanger_y_gate * y_sodium_calcium_exchanger_y_gate
- d(y_sodium_potassium_pump_y_gate)/dt = alpha_y_sodium_potassium_pump_y_gate * (1 - y_sodium_potassium_pump_y_gate) - beta_y_sodium_potassium_pump_y_gate * y_sodium_potassium_pump_y_gate
- d(y_SR_calcium_pump_y_gate)/dt = alpha_y_SR_calcium_pump_y_gate * (1 - y_SR_calcium_pump_y_gate) - beta_y_SR_calcium_pump_y_gate * y_SR_calcium_pump_y_gate
- d(p_open_RyR)/dt = p_close_RyR * k1_RyR_channel - p_open_RyR * k2_RyR_channel
- d(p_close_RyR)/dt = k3_RyR_channel * (1 - (p_open_RyR + p_close_RyR)) - (k1_RyR_channel + k4_RyR_channel) * p_close_RyR
- d(Ca_Total_Ca_concentrations_in_SR)/dt = (i_SR_T - i_RyR) / (2 * F * V_rel)
- d(Caup)/dt = (-i_SR_U - i_SR_T - i_SR_L) / (2 * F * V_up)
- d(pCa)/dt = Q_b - Q_a
- d(pCaCB)/dt = Q_a - Q_r - Q_d2
- d(pCB)/dt = Q_r - Q_d - Q_d1
- d(X)/dt = B * (h - h_c)
- b1_internal_ion_concentrations = CMDN_max - Ca_Total_internal_ion_concentrations + K_mCMDN
- c1_internal_ion_concentrations = K_mCMDN * Ca_Total_internal_ion_concentrations
- Cai_internal_ion_concentrations = (sqrt(b1_internal_ion_concentrations^2 + 4 * c1_internal_ion_concentrations) - b1_internal_ion_concentrations) / 2
- CF_Na = {-Nao if Vm_membrane = 0; otherwise F * Vm_membrane / (R * T) * (Nai - Nao * exp((-F) * Vm_membrane / (R * T))) / (1 - exp((-F) * Vm_membrane / (R * T)))}
- CF_Ca_constant_field_equations = {-Cao if Vm_membrane = 0; otherwise 2 * F * Vm_membrane / (R * T) * (Cai_internal_ion_concentrations - Cao * exp((-2) * F * Vm_membrane / (R * T))) / (1 - exp((-2) * F * Vm_membrane / (R * T)))}
- CF_K = {Ki if Vm_membrane = 0; otherwise F * Vm_membrane / (R * T) * (Ki - Ko * exp((-F) * Vm_membrane / (R * T))) / (1 - exp((-F) * Vm_membrane / (R * T)))}
- i_Na = i_Na_Na + i_Na_K
- i_Na_Na = P_Na * CF_Na * p_AP_Na * y_sodium_current_ultra_slow_gate
- i_Na_K = 0.1 * P_Na * CF_K * p_AP_Na * y_sodium_current_ultra_slow_gate
- p_RI_Na = 1 - p_RP_Na - p_AP_Na - p_AI_Na
- k_RP_AP_sodium_current_voltage_dependent_gate = 1 / (0.1027 * exp((-Vm_sodium_current_voltage_dependent_gate) / 8) + 0.25 * exp((-Vm_sodium_current_voltage_dependent_gate) / 50))
- k_AP_RP_sodium_current_voltage_dependent_gate = 1 / (26 * exp(Vm_sodium_current_voltage_dependent_gate / 17) + 0.02 * exp(Vm_sodium_current_voltage_dependent_gate / 800))
- k_AP_AI_sodium_current_voltage_dependent_gate = 1 / (0.8 * exp((-Vm_sodium_current_voltage_dependent_gate) / 400))
- k_AI_RI_sodium_current_voltage_dependent_gate = 1 / (1300 * exp(Vm_sodium_current_voltage_dependent_gate / 20) + 0.04 * exp(Vm_sodium_current_voltage_dependent_gate / 800))
- k_RI_AI_sodium_current_voltage_dependent_gate = 1 / (0.0001027 * exp((-Vm_sodium_current_voltage_dependent_gate) / 8) + 5 * exp((-Vm_sodium_current_voltage_dependent_gate) / 400))
- k_RP_RI_sodium_current_voltage_dependent_gate = 0.01 / (1 + k_AI_AP_sodium_current_voltage_dependent_gate * k_AP_RP_sodium_current_voltage_dependent_gate * k_RI_AI_sodium_current_voltage_dependent_gate / (k_AP_AI_sodium_current_voltage_dependent_gate * k_RP_AP_sodium_current_voltage_dependent_gate * k_AI_RI_sodium_current_voltage_dependent_gate))
- k_RI_RP_sodium_current_voltage_dependent_gate = 0.01 - k_RP_RI_sodium_current_voltage_dependent_gate
- alpha_y_sodium_current_ultra_slow_gate = 1 / (9e+09 * exp(Vm_sodium_current_ultra_slow_gate / 5) + 8000 * exp(Vm_sodium_current_ultra_slow_gate / 100))
- beta_y_sodium_current_ultra_slow_gate = 1 / (0.014 * exp((-Vm_sodium_current_ultra_slow_gate) / 5) + 4000 * exp((-Vm_sodium_current_ultra_slow_gate) / 100))
- i_Ca_L = i_CaL_Na + i_CaL_Ca + i_CaL_K
- i_CaL_Ca = P_CaL * CF_Ca_constant_field_equations * p_open_CaL
- i_CaL_Na = 1.85e-05 * P_CaL * CF_Na * p_open_CaL
- i_CaL_K = 0.000365 * P_CaL * CF_K * p_open_CaL
- p_open_CaL = p_AP_CaL * (p_U + p_UCa) * y_L_type_Ca_channel_ultra_slow_gate / (1 + (1.4 / ATPi)^3)
- p_RI_CaL = 1 - p_AP_CaL - p_RP_CaL - p_AI_CaL
- k_RP_AP_L_type_Ca_channel_voltage_dependent_gate = 1 / (0.27 * exp((-Vm_L_type_Ca_channel_voltage_dependent_gate) / 5.9) + 1.5 * exp((-Vm_L_type_Ca_channel_voltage_dependent_gate) / 65))
- k_AP_RP_L_type_Ca_channel_voltage_dependent_gate = 1 / (480 * exp(Vm_L_type_Ca_channel_voltage_dependent_gate / 7) + 2.2 * exp(Vm_L_type_Ca_channel_voltage_dependent_gate / 65))
- k_RI_AI_L_type_Ca_channel_voltage_dependent_gate = 1 / (0.0018 * exp((-Vm_L_type_Ca_channel_voltage_dependent_gate) / 7.4) + 2 * exp((-Vm_L_type_Ca_channel_voltage_dependent_gate) / 100))
- k_AI_RI_L_type_Ca_channel_voltage_dependent_gate = 1 / (2200000 * exp(Vm_L_type_Ca_channel_voltage_dependent_gate / 7.4) + 11 * exp(Vm_L_type_Ca_channel_voltage_dependent_gate / 100))
- k_RP_RI_L_type_Ca_channel_voltage_dependent_gate = 0.04 / (1 + k_AI_AP_L_type_Ca_channel_voltage_dependent_gate * k_AP_RP_L_type_Ca_channel_voltage_dependent_gate * k_RI_AI_L_type_Ca_channel_voltage_dependent_gate / (k_AP_AI_L_type_Ca_channel_voltage_dependent_gate * k_RP_AP_L_type_Ca_channel_voltage_dependent_gate * k_AI_RI_L_type_Ca_channel_voltage_dependent_gate))
- k_RI_RP_L_type_Ca_channel_voltage_dependent_gate = 0.04 - k_RP_RI_L_type_Ca_channel_voltage_dependent_gate
- iCaL = 0.0676 * CF_Ca_L_type_Ca_channel_Ca_dependent_gate
- CaDiadic_L_type_Ca_channel_Ca_dependent_gate = iCaL * p_open_CaL
- Cacm = Cai_L_type_Ca_channel_Ca_dependent_gate - 0.3 * iCaL
- CaEffC = Cacm * p_AP_CaL
- CaEffU = CaEffC + Cai_L_type_Ca_channel_Ca_dependent_gate * (1 - p_AP_CaL)
- k_UUCa_Ca = k_U_UCa * CaEffU
- k_CCCa_Ca = k_C_CCa * CaEffC
- p_CCa = 1 - p_C - p_U - p_UCa
- k_UCa_U = k_CCa_C * k_C_U * k_U_UCa * k_UCa_CCa / (k_U_C * k_C_CCa * k_CCa_UCa)
- alpha_y_L_type_Ca_channel_ultra_slow_gate = 1 / (250000 * exp(Vm_L_type_Ca_channel_ultra_slow_gate / 9) + 58 * exp(Vm_L_type_Ca_channel_ultra_slow_gate / 65))
- beta_y_L_type_Ca_channel_ultra_slow_gate = 1 / (1800 * exp((-Vm_L_type_Ca_channel_ultra_slow_gate) / 14) + 66 * exp((-Vm_L_type_Ca_channel_ultra_slow_gate) / 65))
- i_Ca_T = P_CaT * CF_Ca_constant_field_equations * y1_T_type_Ca_channel_y1_gate * y2_T_type_Ca_channel_y2_gate
- alpha_y1_T_type_Ca_channel_y1_gate = 1 / (0.019 * exp((-Vm_T_type_Ca_channel_y1_gate) / 5.6) + 0.82 * exp((-Vm_T_type_Ca_channel_y1_gate) / 250))
- beta_y1_T_type_Ca_channel_y1_gate = 1 / (40 * exp(Vm_T_type_Ca_channel_y1_gate / 6.3) + 1.5 * exp(Vm_T_type_Ca_channel_y1_gate / 10000))
- alpha_y2_T_type_Ca_channel_y2_gate = 1 / (62000 * exp(Vm_T_type_Ca_channel_y2_gate / 10.1) + 30 * exp(Vm_T_type_Ca_channel_y2_gate / 3000))
- beta_y2_T_type_Ca_channel_y2_gate = 1 / (0.0006 * exp((-Vm_T_type_Ca_channel_y2_gate) / 6.7) + 1.2 * exp((-Vm_T_type_Ca_channel_y2_gate) / 25))
- i_st = i_st_Na + i_st_K
- i_st_Na = P_st_Na * CF_Na * y1_st_channel_y1_gate * y2_st_channel_y2_gate * y3_st_channel_y3_gate
- i_st_K = P_st_K * CF_K * y1_st_channel_y1_gate * y2_st_channel_y2_gate * y3_st_channel_y3_gate
- alpha_y1_st_channel_y1_gate = 1 / (0.15 * exp((-Vm_st_channel_y1_gate) / 11) + 0.2 * exp((-Vm_st_channel_y1_gate) / 700))
- beta_y1_st_channel_y1_gate = 1 / (16 * exp(Vm_st_channel_y1_gate / 8) + 15 * exp(Vm_st_channel_y1_gate / 50))
- alpha_y2_st_channel_y2_gate = 1 / (3100 * exp(Vm_st_channel_y2_gate / 13) + 700 * exp(Vm_st_channel_y2_gate / 70))
- beta_y2_st_channel_y2_gate = 1 / (95 * exp((-Vm_st_channel_y2_gate) / 10) + 50 * exp((-Vm_st_channel_y2_gate) / 700)) + Cai_st_channel_y2_gate * 2.5 / (1 + exp((-Vm_st_channel_y2_gate) / 5))
- alpha_y3_st_channel_y3_gate = 1 / (400000 * exp(Vm_st_channel_y3_gate / 9) + 60 * exp(Vm_st_channel_y3_gate / 65))
- beta_y3_st_channel_y3_gate = 1 / (700 * exp((-Vm_st_channel_y3_gate) / 14) + 60 * exp((-Vm_st_channel_y3_gate) / 65))
- i_ha = i_ha_Na + i_ha_K
- i_ha_Na = P_ha_Na * CF_Na * (1 - C1 - C2)
- i_ha_K = P_ha_K * CF_K * (1 - C1 - C2)
- O3 = 1 - C1 - C2 - O1 - O2
- alpha = 1 / (3500 * exp(Vm_ha_channel_voltage_dependent_gate / 16.8) + 0.3 * exp(Vm_ha_channel_voltage_dependent_gate / 400))
- beta = 1 / (4 * exp((-Vm_ha_channel_voltage_dependent_gate) / 14) + 2 * exp((-Vm_ha_channel_voltage_dependent_gate) / 400))
- mu_ha_channel_voltage_dependent_gate = 1 / (45000000 * exp(Vm_ha_channel_voltage_dependent_gate / 8) + 500 * exp(Vm_ha_channel_voltage_dependent_gate / 200))
- lambda_ha_channel_voltage_dependent_gate = 1 / (10.5 * exp((-Vm_ha_channel_voltage_dependent_gate) / 16.4) + 0.4 * exp((-Vm_ha_channel_voltage_dependent_gate) / 400))
- i_K1 = g_K1 * (Vm_membrane - E_K_time_independent_potassium_current) * (fO4 + fO3 + fO2) * y_time_independent_potassium_current_y_gate
- E_K_time_independent_potassium_current = R * T / F * ln(Ko / Ki)
- g_K1 = P_K1_0 * Cm * (Ko / 5.4)^0.4
- fB = mu_time_independent_potassium_current / (mu_time_independent_potassium_current + lambda_time_independent_potassium_current)
- fO = lambda_time_independent_potassium_current / (mu_time_independent_potassium_current + lambda_time_independent_potassium_current)
- fO2 = 2 * fO^2 * fB^2
- fO3 = 8 / 3 * fO^3 * fB
- fO4 = fO^4
- mu_time_independent_potassium_current = 0.75 * exp(0.035 * (Vm_membrane - E_K_time_independent_potassium_current - 10)) / (1 + exp(0.015 * (Vm_membrane - E_K_time_independent_potassium_current - 140)))
- lambda_time_independent_potassium_current = 3 * exp((-0.048) * (Vm_membrane - E_K_time_independent_potassium_current - 10)) * (1 + exp(0.064 * (Vm_membrane - E_K_time_independent_potassium_current - 38))) / (1 + exp(0.03 * (Vm_membrane - E_K_time_independent_potassium_current - 70)))
- alpha_y_time_independent_potassium_current_y_gate = 1 / (8000 * exp((Vm_time_independent_potassium_current_y_gate - E_K_time_independent_potassium_current - 97) / 8.5) + 7 * exp((Vm_time_independent_potassium_current_y_gate - E_K_time_independent_potassium_current - 97) / 300))
- beta_y_time_independent_potassium_current_y_gate = fO^4 * 1 / (0.00014 * exp((-(Vm_time_independent_potassium_current_y_gate - E_K_time_independent_potassium_current - 97)) / 9.1) + 0.2 * exp((-(Vm_time_independent_potassium_current_y_gate - E_K_time_independent_potassium_current - 97)) / 500))
- i_Kr = g_Kr * (Vm_membrane - E_K_time_independent_potassium_current) * (0.6 * y1_rapid_time_dependent_potassium_current_y1_gate + 0.4 * y2_rapid_time_dependent_potassium_current_y2_gate) * y3_rapid_time_dependent_potassium_current_y3_gate
- g_Kr = P_Kr * Cm * (Ko / 5.4)^0.2
- alpha_y1_rapid_time_dependent_potassium_current_y1_gate = 1 / (20 * exp((-Vm_rapid_time_dependent_potassium_current_y1_gate) / 11.5) + 5 * exp((-Vm_rapid_time_dependent_potassium_current_y1_gate) / 300))
- beta_y1_rapid_time_dependent_potassium_current_y1_gate = 1 / (160 * exp(Vm_rapid_time_dependent_potassium_current_y1_gate / 28) + 200 * exp(Vm_rapid_time_dependent_potassium_current_y1_gate / 1000)) + 1 / (2500 * exp(Vm_rapid_time_dependent_potassium_current_y1_gate / 20))
- alpha_y2_rapid_time_dependent_potassium_current_y2_gate = 1 / (200 * exp((-Vm_rapid_time_dependent_potassium_current_y2_gate) / 13) + 20 * exp((-Vm_rapid_time_dependent_potassium_current_y2_gate) / 300))
- beta_y2_rapid_time_dependent_potassium_current_y2_gate = 1 / (1600 * exp(Vm_rapid_time_dependent_potassium_current_y2_gate / 28) + 2000 * exp(Vm_rapid_time_dependent_potassium_current_y2_gate / 1000)) + 1 / (10000 * exp(Vm_rapid_time_dependent_potassium_current_y2_gate / 20))
- alpha_y3_rapid_time_dependent_potassium_current_y3_gate = 1 / (10 * exp(Vm_rapid_time_dependent_potassium_current_y3_gate / 17) + 2.5 * exp(Vm_rapid_time_dependent_potassium_current_y3_gate / 300))
- beta_y3_rapid_time_dependent_potassium_current_y3_gate = 1 / (0.35 * exp((-Vm_rapid_time_dependent_potassium_current_y3_gate) / 17) + 2 * exp((-Vm_rapid_time_dependent_potassium_current_y3_gate) / 150))
- i_KACh = g_ACh * (Vm_membrane - E_K_time_independent_potassium_current) / (1 + exp((Vm_membrane + 20) / 20)) * y_ACh_dependent_potassium_current_y_gate
- alpha_y_ACh_dependent_potassium_current_y_gate = {0.0002475 if ACh = 0; otherwise 0.01232 / (1 + Km_ACh / ACh) + 0.0002475}
- beta_y_ACh_dependent_potassium_current_y_gate = 0.01 * exp(0.0133 * (Vm_ACh_dependent_potassium_current_y_gate + 40))
- i_bNSC = i_bNSC_K + i_bNSC_Na
- i_bNSC_K = 0.4 * P_bNSC * CF_K
- i_bNSC_Na = P_bNSC * CF_Na
- i_Kpl = {P_Kpl * CF_K * 13.0077 if Vm_membrane = -3; otherwise P_Kpl * CF_K * (Vm_membrane + 3) / (1 - exp((-(Vm_membrane + 3)) / 13))}
- P_Kpl = 0.007 * (Ko / 5.4)^0.16
- i_lCa = i_lCa_K + i_lCa_Na
- i_lCa_K = P_lCa * CF_K * p_open_background_lCa_current
- i_lCa_Na = P_lCa * CF_Na * p_open_background_lCa_current
- p_open_background_lCa_current = 1 / (1 + (0.0012 / Cai_internal_ion_concentrations)^3)
- i_KATP = gamma * (Vm_membrane - E_K_time_independent_potassium_current) * p_open_background_KATP_current
- gamma = P_KATP * N * (Ko / 1)^0.24
- p_open_background_KATP_current = 0.8 / (1 + (ATPi / 0.1)^2)
- i_Cab = P_Cab * CF_Ca_constant_field_equations
- i_NaCa = P_NaCa * Cm * 1 * (k1_sodium_calcium_exchanger * p_E1Na_sodium_calcium_exchanger * y_sodium_calcium_exchanger_y_gate - k2_sodium_calcium_exchanger * p_E2Na_sodium_calcium_exchanger * (1 - y_sodium_calcium_exchanger_y_gate))
- p_E1Na_sodium_calcium_exchanger = 1 / (1 + (Km_Nai_sodium_calcium_exchanger / Nai)^3 * (1 + Cai_internal_ion_concentrations / Km_Cai))
- p_E2Na_sodium_calcium_exchanger = 1 / (1 + (Km_Nao_sodium_calcium_exchanger / Nao)^3 * (1 + Cao / Km_Cao))
- p_E1Ca_sodium_calcium_exchanger = 1 / (1 + Km_Cai / Cai_internal_ion_concentrations * (1 + (Nai / Km_Nai_sodium_calcium_exchanger)^3))
- p_E2Ca_sodium_calcium_exchanger = 1 / (1 + Km_Cao / Cao * (1 + (Nao / Km_Nao_sodium_calcium_exchanger)^3))
- k1_sodium_calcium_exchanger = 1 * exp(Partition * F * Vm_membrane / (R * T))
- k2_sodium_calcium_exchanger = 1 * exp((Partition - 1) * F * Vm_membrane / (R * T))
- alpha_y_sodium_calcium_exchanger_y_gate = k2_sodium_calcium_exchanger * p_E2Na_sodium_calcium_exchanger + k4_sodium_calcium_exchanger * p_E2Ca_sodium_calcium_exchanger
- beta_y_sodium_calcium_exchanger_y_gate = k1_sodium_calcium_exchanger * p_E1Na_sodium_calcium_exchanger + k3_sodium_calcium_exchanger * p_E1Ca_sodium_calcium_exchanger
- i_NaK = P_NaK * Cm * 1 * (k1_sodium_potassium_pump * p_E1Na_sodium_potassium_pump * y_sodium_potassium_pump_y_gate - k2_sodium_potassium_pump * p_E2Na_sodium_potassium_pump * (1 - y_sodium_potassium_pump_y_gate))
- p_E1Na_sodium_potassium_pump = 1 / (1 + (Km_Nai_sodium_potassium_pump / Nai)^1.06 * (1 + (Ki / Km_Ki)^1.12))
- p_E2Na_sodium_potassium_pump = 1 / (1 + (Km_Nao_sodium_potassium_pump / Nao_Eff)^1.06 * (1 + (Ko / Km_Ko)^1.12))
- p_E1K = 1 / (1 + (Km_Ki / Ki)^1.12 * (1 + (Nai / Km_Nai_sodium_potassium_pump)^1.06))
- p_E2K = 1 / (1 + (Km_Ko / Ko)^1.12 * (1 + (Nao_Eff / Km_Nao_sodium_potassium_pump)^1.06))
- k1_sodium_potassium_pump = 0.37 / (1 + Km_ATP_sodium_potassium_pump / ATPi)
- Nao_Eff = Nao * exp((-0.82) * F * Vm_membrane / (R * T))
- alpha_y_sodium_potassium_pump_y_gate = k2_sodium_potassium_pump * p_E2Na_sodium_potassium_pump + k4_sodium_potassium_pump * p_E2K
- beta_y_sodium_potassium_pump_y_gate = k1_sodium_potassium_pump * p_E1Na_sodium_potassium_pump + k3_sodium_potassium_pump * p_E1K
- i_SR_U = i_max * 1 * (k1_SR_calcium_pump * p_E1Ca_SR_calcium_pump * y_SR_calcium_pump_y_gate - k2_SR_calcium_pump * p_E2Ca_SR_calcium_pump * (1 - y_SR_calcium_pump_y_gate))
- p_E1Ca_SR_calcium_pump = 1 / (1 + Km_CaSR / Caup)
- p_E2Ca_SR_calcium_pump = 1 / (1 + Km_CaCyto / Cai_internal_ion_concentrations)
- p_E1 = 1 - p_E1Ca_SR_calcium_pump
- p_E2 = 1 - p_E2Ca_SR_calcium_pump
- k2_SR_calcium_pump = 1 / (1 + Km_ATP_SR_calcium_pump / ATPi)
- alpha_y_SR_calcium_pump_y_gate = k2_SR_calcium_pump * p_E2Ca_SR_calcium_pump + k4_SR_calcium_pump * p_E2
- beta_y_SR_calcium_pump_y_gate = k1_SR_calcium_pump * p_E1Ca_SR_calcium_pump + k3_SR_calcium_pump * p_E1
- i_RyR = P_RyR * (Carel - Cai_internal_ion_concentrations) * p_open_RyR
- k1_RyR_channel = 280000 * (Cai_internal_ion_concentrations / 1)^2 + Diadid_Factor * CaDiadic_RyR_channel
- k2_RyR_channel = 0.08 / (1 + 0.36 / Carel)
- k3_RyR_channel = 0.000377 * (Carel / 1)^2
- i_SR_T = P_SR_T * (Caup - Carel)
- i_SR_L = P_SR_L * (Caup - Cai_internal_ion_concentrations)
- b1_Ca_concentrations_in_SR = CSQN_max - Ca_Total_Ca_concentrations_in_SR + K_mCSQN
- c1_Ca_concentrations_in_SR = K_mCSQN * Ca_Total_Ca_concentrations_in_SR
- Carel = (sqrt(b1_Ca_concentrations_in_SR^2 + 4 * c1_Ca_concentrations_in_SR) - b1_Ca_concentrations_in_SR) / 2
- h = L - X
- p = 1 - pCa - pCaCB - pCB
- Q_b = Y_1 * Cai_internal_ion_concentrations * p - Z_1 * pCa
- EffFraction = exp((-20) * (L - L_a)^2)
- Q_a = Y_2 * pCa * EffFraction - Z_2 * pCaCB
- Q_r = Y_3 * pCaCB - Z_3 * pCB * Cai_internal_ion_concentrations
- Q_d = Y_4 * pCB
- Q_d1 = Y_d * X^2 * pCB
- Q_d2 = Y_d * X^2 * pCaCB
- dCaidt = T_t * (Q_d2 + Q_r - Q_b)
- dATPdt = (-0.4) * pCaCB * T_t
- CBBound = T_t * (pCaCB + pCB)
- NewCBF = ForceFactor * CBBound
- ForceEcomp = KForceEC * (ZeroForceEL - L)^5 + KForceLinearEc * (ZeroForceEL - L)
- ForceCB = NewCBF * h
- ForceExt = -ForceEcomp + ForceCB
- i_tot = i_Na + i_Ca_L + i_Ca_T + i_K1 + i_Kr + i_I + i_NaK + i_NaCa + i_st + i_ha + i_KACh
- i_I = i_bNSC + i_Cab + i_Kpl + i_lCa + i_KATP
- i_net_Na = i_Na_Na + i_CaL_Na + i_st_Na + i_ha_Na + i_bNSC_Na + i_lCa_Na + 3 * i_NaK + 3 * i_NaCa
- i_net_K = i_K1 + i_Kr + i_KATP + i_KACh + i_Na_K + i_CaL_K + i_st_K + i_ha_K + i_bNSC_K + i_lCa_K + i_Kpl - 2 * i_NaK
- i_net_Ca = i_CaL_Ca + i_Ca_T + i_Cab - 2 * i_NaCa

Parameters
Vm_membrane (Vm) = -42.9877; R = 8.3143; T = 310; F = 96.4867; Cm = 32; Nao = 140; Cao = 1.79997; Ko = 5.39996; Nai = 4.6808; Ki = 139.221; Vi = 2513.25; CMDN_max = 0.05
K_mCMDN = 0.00238; Ca_Total_internal_ion_concentrations (Ca_Total) = 0.0038341; ATPi = 4.92931; ProducingRate_Max = 0.003; Adenosine_Total = 5; P_Na = 12; p_AP_Na = 5.98986e-05; p_RP_Na = 0.000222623; p_AI_Na = 0.971592; k_AI_AP_sodium_current_voltage_dependent_gate (k_AI_AP) = 8.75e-05; time_sodium_current_voltage_dependent_gate (time); Vm_sodium_current_voltage_dependent_gate (Vm)
y_sodium_current_ultra_slow_gate (y) = 0.0269163; Vm_sodium_current_ultra_slow_gate (Vm); time_sodium_current_ultra_slow_gate (time); P_CaL = 2112; p_AP_CaL = 0.0107732; p_RP_CaL = 0.42833; p_AI_CaL = 0.560711; k_AP_AI_L_type_Ca_channel_voltage_dependent_gate (k_AP_AI) = 0.004; k_AI_AP_L_type_Ca_channel_voltage_dependent_gate (k_AI_AP) = 0.001; time_L_type_Ca_channel_voltage_dependent_gate (time); Vm_L_type_Ca_channel_voltage_dependent_gate (Vm); p_U = 0.0184127
p_UCa = 0.000208705; p_C = 0.0504031; k_CCa_UCa = 0.0003; k_UCa_CCa = 0.35; k_C_U = 0.143; k_U_C = 0.35; k_U_UCa = 6.954; k_CCa_C = 0.0042; k_C_CCa = 6.954; time_L_type_Ca_channel_Ca_dependent_gate (time); Vm_L_type_Ca_channel_Ca_dependent_gate (Vm); Cai_L_type_Ca_channel_Ca_dependent_gate (Cai)
CF_Ca_L_type_Ca_channel_Ca_dependent_gate (CF_Ca); y_L_type_Ca_channel_ultra_slow_gate (y) = 0.825617; Vm_L_type_Ca_channel_ultra_slow_gate (Vm); time_L_type_Ca_channel_ultra_slow_gate (time); P_CaT = 612; y1_T_type_Ca_channel_y1_gate (y1) = 0.046793; Vm_T_type_Ca_channel_y1_gate (Vm); time_T_type_Ca_channel_y1_gate (time); y2_T_type_Ca_channel_y2_gate (y2) = 0.00422064; Vm_T_type_Ca_channel_y2_gate (Vm); time_T_type_Ca_channel_y2_gate (time); P_st_Na = 0.236
P_st_K = 0.138; y1_st_channel_y1_gate (y1) = 0.537583; Vm_st_channel_y1_gate (Vm); time_st_channel_y1_gate (time); y2_st_channel_y2_gate (y2) = 0.34049; Vm_st_channel_y2_gate (Vm); Cai_st_channel_y2_gate (Cai); time_st_channel_y2_gate (time); y3_st_channel_y3_gate (y3) = 0.559686; Vm_st_channel_y3_gate (Vm); time_st_channel_y3_gate (time); P_ha_Na = 1.821
P_ha_K = 7.7286; O1 = 7.53104e-07; O2 = 1.19571e-08; C1 = 0.999962; C2 = 3.75761e-05; time_ha_channel_voltage_dependent_gate (time); Vm_ha_channel_voltage_dependent_gate (Vm); P_K1_0 = 0.003125; y_time_independent_potassium_current_y_gate (y) = 0.544346; Vm_time_independent_potassium_current_y_gate (Vm); time_time_independent_potassium_current_y_gate (time); P_Kr = 0.1045
y1_rapid_time_dependent_potassium_current_y1_gate (y1) = 0.752094; Vm_rapid_time_dependent_potassium_current_y1_gate (Vm); E_K_rapid_time_dependent_potassium_current_y1_gate (E_K); time_rapid_time_dependent_potassium_current_y1_gate (time); y2_rapid_time_dependent_potassium_current_y2_gate (y2) = 0.612849; Vm_rapid_time_dependent_potassium_current_y2_gate (Vm); E_K_rapid_time_dependent_potassium_current_y2_gate (E_K); time_rapid_time_dependent_potassium_current_y2_gate (time); y3_rapid_time_dependent_potassium_current_y3_gate (y3) = 0.678624; Vm_rapid_time_dependent_potassium_current_y3_gate (Vm); E_K_rapid_time_dependent_potassium_current_y3_gate (E_K); time_rapid_time_dependent_potassium_current_y3_gate (time)
g_ACh = 4.32; y_ACh_dependent_potassium_current_y_gate (y) = 0.0182492; Vm_ACh_dependent_potassium_current_y_gate (Vm); ACh = 0; Km_ACh = 0.0042; time_ACh_dependent_potassium_current_y_gate (time); P_bNSC = 0.152; P_lCa = 0.44; P_KATP = 0.0236; N = 1000; P_Cab = 0.008; k3_sodium_calcium_exchanger (k3) = 1
k4_sodium_calcium_exchanger (k4) = 1; Km_Nai_sodium_calcium_exchanger (Km_Nai) = 8.75; Km_Nao_sodium_calcium_exchanger (Km_Nao) = 87.5; Km_Cai = 0.00138; Km_Cao = 1.38; P_NaCa = 6.81; Partition = 0.32; y_sodium_calcium_exchanger_y_gate (y) = 0.921864; time_sodium_calcium_exchanger_y_gate (time); k2_sodium_potassium_pump (k2) = 0.04; k3_sodium_potassium_pump (k3) = 0.01; k4_sodium_potassium_pump (k4) = 0.165
Km_Nai_sodium_potassium_pump (Km_Nai) = 4.05; Km_Nao_sodium_potassium_pump (Km_Nao) = 69.8; Km_Ki = 32.88; Km_Ko = 0.258; Km_ATP_sodium_potassium_pump (Km_ATP) = 0.094; P_NaK = 21; y_sodium_potassium_pump_y_gate (y) = 0.675503; time_sodium_potassium_pump_y_gate (time); k1_SR_calcium_pump (k1) = 0.01; k3_SR_calcium_pump (k3) = 1; k4_SR_calcium_pump (k4) = 0.01; Km_CaSR = 0.08
Km_CaCyto = 0.0008; Km_ATP_SR_calcium_pump (Km_ATP) = 0.1; i_max = 4875; y_SR_calcium_pump_y_gate (y) = 0.870973; time_SR_calcium_pump_y_gate (time); P_RyR = 1860; k4_RyR_channel (k4) = 0.000849; p_open_RyR = 0.0114242; p_close_RyR = 0.00735404; Diadid_Factor = -3; CaDiadic_RyR_channel (CaDiadic); P_SR_T = 11.58
P_SR_L = 13.77; Ca_Total_Ca_concentrations_in_SR (Ca_Total) = 5.18501; Caup = 3.53965; V_rel = 1.50795; V_up = 3.76987; CSQN_max = 10; K_mCSQN = 0.8; pCa = 0.242981; pCaCB = 0.0289644; pCB = 0.00202754; T_t = 0.007; Y_1 = 39
Y_2 = 0.0039; Y_3 = 0.03; Y_4 = 0.12; Y_d = 0.027; Z_1 = 0.03; Z_2 = 0.0039; Z_3 = 1560; L_a = 1.17; L = 0.96024; X = 0.955245; KForceEC = 140000; ZeroForceEL = 0.97
KForceLinearEc = 200; ForceFactor = 1.8e+06; B = 1.2; h_c = 0.005

This is Sarai2003_CardiacSAnodePacemaker (BioModels MODEL1006230108).

Publication: PMID 12877768

This a model from the article:
Role of individual ionic current systems in the SA node hypothesized by a model study.
Sarai N, Matsuoka S, Kuratomi S, Ono K, Noma A. Jpn J Physiol 2003 Apr;53(2):125-34 12877768 ,
Abstract:
This paper discusses the development of a cardiac sinoatrial (SA) node pacemaker model. The model successfully reconstructs the experimental action potentials at various concentrations of external Ca2+ and K+. Increasing the amplitude of L-type Ca2+ current (I(CaL)) prolongs the duration of the action potential and thereby slightly decreases the spontaneous rate. On the other hand, a negative voltage shift of I(CaL) gating by a few mV markedly increases the spontaneous rate. When the amplitude of sustained inward current (I(st)) is increased, the spontaneous rate is increased irrespective of the I(CaL) amplitude. Increasing [Ca2+](o) shortens the action potential and increases the spontaneous rate. When the spontaneous activity is stopped by decreasing I(CaL) amplitude, the resting potential is nearly constant (-35 mV) over 1-15 mM [K+](o) as observed in the experiment. This is because the conductance of the inward background non-selective cation current balances with the outward [K+](o)-dependent K+ conductance. The unique role of individual voltage- and time-dependent ion channels is clearly demonstrated and distinguished from that of the background current by calculating an instantaneous zero current potential ("lead potential") during the course of the spontaneous activity.
This model was taken from the CellML repository and automatically converted to SBML.
The original model was: Sarai N, Matsuoka S, Kuratomi S, Ono K, Noma A. (2003) - version=1.0
The original CellML model was created by:
Alan Garny
The University of Oxford